MNXR192902: reaction in the MetaNetX namespace

Reaction: a holo [ClbH non-ribosomal peptide synthase] + S-adenosyl-L-methionine + ATP = S-adenosyl-L-methionyl-[ClbH non-ribosomal peptide synthase] + diphosphate + AMP
Mass and charge balanced.
Compounds:
- a holo [ClbH non-ribosomal peptide synthase] (MNXM1134225; metacycM:ClbH-NRPS), C14H25N3O8PS*2, charge -1, SMILES [*]N[C@@H](COP(=O)([O-])OCC(C)(C)[C@@H](O)C(=O)NCCC(=O)NCCS)C([*])=O
- S-adenosyl-L-methionine (MNXM1363767; chebi:59789), C15H23N6O5S, charge 1, SMILES C[S+](CC[C@H]([NH3+])C(=O)[O-])C[C@H]1O[C@@H](N2C=NC3=C2N=CN=C3N)[C@H](O)[C@@H]1O
- ATP (MNXM3; chebi:30616), C10H12N5O13P3, charge -4, SMILES NC1=NC=NC2=C1N=CN2[C@@H]1O[C@H](COP(=O)([O-])OP(=O)([O-])OP(=O)([O-])[O-])[C@@H](O)[C@H]1O
- S-adenosyl-L-methionyl-[ClbH non-ribosomal peptide synthase] (MNXM1134764; metacycM:SAM-ClbH-NRPS), C29H47N9O12PS2*2, charge 1, SMILES [*]N[C@@H](COP(=O)([O-])OCC(C)(C)[C@@H](O)C(=O)NCCC(=O)NCCSC(=O)[C@@H]([NH3+])CC[S@+](C)C[C@H]1O[C@@H](N2C=NC3=C(N)N=CN=C32)[C@H](O)[C@@H]1O)C([*])=O
- diphosphate (MNXM11; chebi:33019), HO7P2, charge -3, SMILES [H]OP(=O)([O-])OP(=O)([O-])[O-]
- AMP (MNXM728294; chebi:456215), C10H12N5O7P, charge -2, SMILES NC1=NC=NC2=C1N=CN2[C@@H]1O[C@H](COP(=O)([O-])[O-])[C@@H](O)[C@H]1O
EC numbers: 6.2.1.M38

The same reaction in each source database:
- MetaCyc RXN-21147: ATP + S-adenosyl-L-methionine + a holo [ClbH non-ribosomal peptide synthase] => AMP + diphosphate + S-adenosyl-L-methionyl-[ClbH non-ribosomal peptide synthase]
